16,17-Didehydropregnenolone
KEGG compound C06392

## Properties
- Formula: C21H30O2
- Exact mass: 314.2246
- Mol weight: 314.46

## Reactions
- 16alpha-Hydroxypregnenolone <=> 16,17-Didehydropregnenolone + H2O (R05174, EC 4.2.1.98)

## Classification
- Lipids > ST  Sterol lipids > ST02 Steroids > ST0203 C21 steroids (gluco/mineralocorticoids, progestogins) and derivatives

## Cross-references
- PubChem: 8628
- ChEBI: 27486
- LIPIDMAPS: LMST02030164
- J-GLOBAL: J22.717J
